MNXR171400: reaction in the MetaNetX namespace

Reaction: L-propargylglycine (MNXM1371980) + ATP (MNXM3) + L-glutamate (MNXM741173) = H(+) (MNXM1) + ADP (MNXM40333) + L-gamma-glutamyl-L-propargylglycine (MNXM747064) + phosphate (MNXM9)
Mass and charge balanced.

The same reaction in each source database:
- Rhea 59896: L-propargylglycine + L-glutamate + ATP = L-gamma-glutamyl-L-propargylglycine + ADP + phosphate + H(+)
